OCT1-OBF1-TLE1 complex
Homo sapiens, CORUM

Transcription activation by Oct1 in conjunction with OBF1 can be prevented by TLE1.

Synonyms: POU2AF1-POU2F1-TLE1
Functions: DNA binding; nucleus; negative regulation of DNA-templated transcription
Cell line: HEK 293A cells
Purification: electrophoretic mobility supershift assay
Reference: PMID 16103132

Subunits (3):
- POU2AF1 (POU class 2 homeobox associating factor 1): POU domain class 2-associating factor 1
- POU2F1 (POU class 2 homeobox 1): POU domain, class 2, transcription factor 1
- TLE1 (TLE family member 1, transcriptional corepressor): Transducin-like enhancer protein 1
